Contrasting Infection Strategies in Generalist and Specialist Wasp Parasitoids of Drosophila melanogaster
Contrasting Infection Strategies in Generalist and Specialist Wasp Parasitoids of Drosophila melanogaster . Todd A Schlenke, et al. PLoS Pathog. 2007 Oct;3(10):e158. PMC2042021, F6

Genes in red are significantly overexpressed and in blue underexpressed by Lb17 attacked flies in at least one of three treatment comparisons (Lb17 versus control, Lb17 + Lh14 versus control, or Lb17 versus Lh14) at one of the two early time points post infection (2–5 or 9–12 h). Dashed arrows represent presumed pathway interactions. Horizontal lines represent cell and nuclear membranes; genes inside the nucleus are targets of the upstream pathway. The main Toll pathway AMP Drosomycin was more than 4-fold up-regulated after Lb17 attack, but this change was not significant due to high variance among control replicates. Of the 33 overexpressed genes represented in this figure, only two, PGRP-SA and PGRP-SD, were also overexpressed in the Lh14 versus control comparison (relative to 21 in the Lb17 versus control comparison).

Text mining of the figure suggests these Homo sapiens genes: DDC, STAM, MYD88, TUB, TRAF2, TEP1
